Reaction: prostaglandin F2alpha + Thioredoxin = thioredoxin disulfide + prostaglandin H2
Not balanced or not checked.
Compounds:
- prostaglandin F2alpha (MNXM1364070; chebi:57404), C20H33O5, charge -1, SMILES CCCCC[C@H](O)/C=C/[C@@H]1[C@@H](C/C=C\CCCC(=O)[O-])[C@@H](O)C[C@H]1O
- Thioredoxin (MNXM741334; keggC:C00342), C10H14N4O4S2*4, charge 0, SMILES [*]N[C@@H](CS)C(=O)N[C@@H]([*])C(=O)N[C@@H]([*])C(=O)N[C@@H](CS)C([*])=O
- thioredoxin disulfide (MNXM729076; chebi:18191), C6H8N2O2S2*4, charge 0, SMILES [*]N[C@@H](CSSC[C@H](N[*])C([*])=O)C([*])=O
- prostaglandin H2 (MNXM730289; chebi:57405), C20H31O5, charge -1, SMILES CCCCC[C@H](O)/C=C/[C@@H]1[C@@H](C/C=C\CCCC(=O)[O-])[C@@H]2C[C@H]1OO2

The same reaction in each source database:
- BiGG: Reduced thioredoxin + Prostaglandin F2alpha = Oxidized thioredoxin + Prostaglandin H2

Names: Prostaglandin F2alpha synthase

Source identifiers: BiGG PTGFS
MetaNetX MNXR103330
